Source: MiMeDB, the Microbial Metabolites Database

Reactions (main precursor => main product):
Acetyl-CoA => Acetic acid; enzyme: acyl-CoA thioesterase 12; type: acetyl coenzyme a hydrolase; source VMH
Hydroxyacetone => Water; enzyme: cytochrome P450, family 2, subfamily E, polypeptide 1; type: acetol monooxygenase; source VMH
Acetone => Hydroxyacetone; enzyme: cytochrome P450, family 2, subfamily E, polypeptide 1; type: acetone monooxygenase; source VMH
Propylene glycol => Hydrogen Ion; enzyme: alcohol dehydrogenase 1A (class I), alpha polypeptide; type: alcohol dehydrogenase (d-1, 2-propanediol); source KEGG; VMH
(S)-Propane-1,2-diol => Hydrogen Ion; enzyme: alcohol dehydrogenase 1A (class I), alpha polypeptide; type: alcohol dehydrogenase (l-1, 2-propanediol); source VMH
D-Lactaldehyde => Hydrogen Ion; enzyme: alcohol dehydrogenase 1A (class I), alpha polypeptide; type: alcohol dehydrogenase (d-lactaldehyde); source VMH
Lactaldehyde => Hydrogen Ion; enzyme: alcohol dehydrogenase 1A (class I), alpha polypeptide; type: alcohol dehydrogenase (l-lactaldehyde); source KEGG; VMH
Hydrogen Ion => Hydroxyacetone; enzyme: aldo-keto reductase family 1, member A1 (aldehyde reductase); type: aldose reductase (methylglyoxal); source KEGG; VMH
Hydroxyacetone => (S)-Propane-1,2-diol; enzyme: aldo-keto reductase family 1, member A1 (aldehyde reductase); type: aldose reductase (acetol); source VMH

Subsystem: Pyruvate metabolism